SpoIVB-peptidase-precursors (cpd28190) in ModelSEED biochemistry

Synonyms: a SpoIVB peptidase Precursor

MetaCyc SpoIVB-peptidase-precursors

Consumed in:
- SpoIVB-peptidase-precursors <=> SpoIVB-peptidases (rxn18087, EC 3.4.21.116)
- H2O + SpoIVB-peptidase-precursors <=> SpoIVB-peptidases (rxn46718, EC 3.4.21.116)